Reaction: S-Adenosyl-L-methionine + 6-Demethylsterigmatocystin <-> S-Adenosyl-L-homocysteine + Sterigmatocystin (SABIO-RK)